Reaction: 1-octadec-9-enoyl-sn-glycerol 3-phosphate + Cis-hexadec-9-enoyl-[acyl-carrier protein] (n-C16:1) = 1-(9Z)-octadecenoyl,2-(9Z)-hexadecenoyl-sn-glycerol 3-phosphate + acyl carrier protein
Not balanced or not checked.

The same reaction in each source database:
- BiGG: Acyl carrier protein + 1-(9Z)-octadecenoyl,2-(9Z)-hexadecenoyl-sn-glycerol 3-phosphate = 1-octadec-9-enoyl-sn-glycerol 3-phosphate + Cis-hexadec-9-enoyl-[acyl-carrier protein] (n-C16:1)
- BiGG: Acyl carrier protein + 1-(9Z)-octadecenoyl,2-(9Z)-hexadecenoyl-sn-glycerol 3-phosphate = Cis-hexadec-9-enoyl-[acyl-carrier protein] (n-C16:1) + 1-octadec-9-enoyl-sn-glycerol 3-phosphate

Names: 1-octadec-9-enoyl-sn-glycerol 3-phosphateO-acyltransferase ((9Z)-C16:1) (ACP substrate); 1-9-Octadecenoyl-sn-glycerol-3-phosphate O-acyltransferase (16:1(9Z)) (ACP Substrate)

Source identifiers: BiGG AGPAT1819Z1619Zh, BiGG AGPATACP_OLE_HDE
MetaNetX MNXR95571
